EC 2.4.1.284: 2-deoxystreptamine glucosyltransferase (BRENDA)
Reaction: UDP-alpha-D-glucose + 2-deoxystreptamine = UDP + 2'-deamino-2'-hydroxyparomamine
Class: Transferases > Glycosyltransferases > Hexosyltransferases
Synonyms: kanF
BRENDA pathways: kanamycin biosynthesis
MetaCyc pathways: kanamycin biosynthesis

Protein:
- Streptomyces kanamyceticus, Streptomyces kanamyceticus ATCC 12853 [Park 2009, Zhao 2005, Park 2011]

Substrates and products:
- wild type KanF shows weak glucosylation activity for 2-deoxystreptamine and low activity towards UDP-D-glucose, dTDP-L-rhamnose, dTDP-4-keto-6-Ddeoxy-glucose, dTDP-D-fucosamine, and dTDP-2-deoxy-D-glucose; Streptomyces kanamyceticus, Streptomyces kanamyceticus ATCC 12853 [Park 2009]
- dTDP-D-glucose + 2-deoxystreptamine -> ? (100% activity); Streptomyces kanamyceticus, Streptomyces kanamyceticus ATCC 12853 [Park 2009]
- GDP-D-mannose + 2-deoxystreptamine -> ? (highest activity (about 200% compared to dTDP-D-glucose)); Streptomyces kanamyceticus, Streptomyces kanamyceticus ATCC 12853 [Park 2009]
- UDP-D-galactose + 2-deoxystreptamine -> ? (about 50% activity compared to dTDP-D-glucose); Streptomyces kanamyceticus, Streptomyces kanamyceticus ATCC 12853 [Park 2009]
- UDP-D-glucose + 2-deoxystreptamine -> UDP + 2'-deamino-2'-hydroxyparomamine (best substrate); Streptomyces kanamyceticus [Park 2011]
- UDP-N-acetyl-alpha-D-glucosamine + 2-deoxystreptamine -> UDP + 2'-N-acetylparomamine (reaction of 2.4.1.283, one fifth of the catalytic efficiency with UDP-D-glucose); Streptomyces kanamyceticus [Park 2011]

KM:
- 0.28 mM for 2-deoxystreptamine (using UDP-D-glucose as donor, in 100 mM Tris-HCl (pH 7.6), 10 mM MgCl2, 6 mM 2-mercaptoethanol, and 1 mM phenylmethylsulfonyl fluoride, at 30°C); Streptomyces kanamyceticus [Park 2011]
- 0.32 mM for 2-deoxystreptamine (using UDP-N-acetyl-alpha-D-glucosamine as donor, in 100 mM Tris-HCl (pH 7.6), 10 mM MgCl2, 6 mM 2-mercaptoethanol, and 1 mM phenylmethylsulfonyl fluoride, at 30°C); Streptomyces kanamyceticus [Park 2011]
- 0.44 mM for UDP-D-glucose (in 100 mM Tris-HCl (pH 7.6), 10 mM MgCl22, 6 mM 2-mercaptoethanol, and 1 mM phenylmethylsulfonyl fluoride, at 30°C); Streptomyces kanamyceticus [Park 2011]
- 2.54 mM for UDP-N-acetyl-alpha-D-glucosamine (in 100 mM Tris-HCl (pH 7.6), 10 mM MgCl2, 6 mM 2-mercaptoethanol, and 1 mM phenylmethylsulfonyl fluoride, at 30°C); Streptomyces kanamyceticus [Park 2011]

kcat:
- 0.29 s-1 for UDP-D-glucose (in 100 mM Tris-HCl (pH 7.6), 10 mM MgCl2, 6 mM 2-mercaptoethanol, and 1 mM phenylmethylsulfonyl fluoride, at 30°C); Streptomyces kanamyceticus [Park 2011]
- 0.33 s-1 for UDP-N-acetyl-alpha-D-glucosamine (in 100 mM Tris-HCl (pH 7.6), 10 mM MgCl2, 6 mM 2-mercaptoethanol, and 1 mM phenylmethylsulfonyl fluoride, at 30°C); Streptomyces kanamyceticus [Park 2011]

kcat/KM:
- 0.13 mM-1 s-1 for UDP-N-acetyl-alpha-D-glucosamine (in 100 mM Tris-HCl (pH 7.6), 10 mM MgCl2, 6 mM 2-mercaptoethanol, and 1 mM phenylmethylsulfonyl fluoride, at 30°C); Streptomyces kanamyceticus [Park 2011]
- 0.66 mM-1 s-1 for UDP-D-glucose (in 100 mM Tris-HCl (pH 7.6), 10 mM MgCl2, 6 mM 2-mercaptoethanol, and 1 mM phenylmethylsulfonyl fluoride, at 30°C); Streptomyces kanamyceticus [Park 2011]

Cloning:
- expressed in Escherichia coli BL21(DE3) cells; Streptomyces kanamyceticus [Park 2009]
- KanF cannot be functionally expressed in Escherichia coli; Streptomyces kanamyceticus [Park 2011]

Names used:
- kanF; Streptomyces kanamyceticus [Park 2009, Zhao 2005, Park 2011]

References:
[Park 2009] Park, S.H.; Park, H.Y.; Sohng, J.K.; Lee, H.C.; Liou, K.; Yoon, Y.J.; Kim, B.G. Expanding substrate specificity of GT-B fold glycosyltransferase via domain swapping and high-throughput screening (2009), Biotechnol. Bioeng., 102, 988-994.
[Zhao 2005] Zhao, X.; Kim, K.; Sang, L.; Kang, S.; Yang, Y.; Suh, J. Genetic organization of a 50-kb gene cluster isolated from Streptomyces kanamyceticus for kanamycin biosynthesis and characterization of kanamycin acetyltransferase (2005), J. Microbiol. Biotechnol., 15, 346-353.
[Park 2011] Park, J.; Park, S.; Nepal, K.; Han, A.; Ban, Y.; Yoo, Y.; Kim, E.; Kim, E.; Kim, D.; Sohng, J.; Yoon, Y. Discovery of parallel pathways of kanamycin biosynthesis allows antibiotic manipulation (2011), Nat. Chem. Biol., 7, 843-852.